L-Homotyrosine (cpd19886) in ModelSEED biochemistry

formula C10H13NO3, charge 0, mass 195.0; SMILES [NH3+][C@@H](CCc1ccc(O)cc1)C(=O)[O-]; InChIKey LOOZZTFGSTZNRX-VIFPVBQESA-N

KEGG C18622; MetaCyc CPD-17729

Formed in:
- alpha-Amino acid + 4-(4-hydroxyphenyl)-2-oxobutanoate <=> 2-Oxo acid + L-Homotyrosine (rxn48453)
Consumed in:
- O2 + 2-Oxoglutarate + L-Homotyrosine => CO2 + Succinate + 3-hydroxy-L-homotyrosine (rxn42093)